STMN3: innate immunity interactions
Curated in InnateDB. Organism: Homo sapiens.

STMN3 physically interacts with Stat3 (physical interaction). anti tag coimmunoprecipitation, fibroblast, embryonic fibroblast cell line, PMID 16401721